Data on one enzyme class from the literature (BRENDA) (part 4 of 12)

Substrates and products (continued):
- acetyl-L-methionine-(S)-S-oxide-NHMe + thioredoxin -> ?; Neisseria meningitidis [Gand 2007]
- acetyl-L-methionine-(S)-S-oxide-NHMe + thioredoxin -> acetyl-L-methionine-NHMe + thioredoxin disulfide + H2O; Escherichia coli [Kriznik 2014]
- alpha-synuclein + dithiothreitol -> ? (alpha-synuclein is oxidized at both Met1 and Met5 but not at Met116 or Met127); Homo sapiens [Lim 2011]
- alpha-synuclein + thioredoxin disulfide + H2O -> ? (Met1 and Met5 within alpha-synuclein are oxidized to (S)-methionine sulfoxide); Mus musculus [Lim 2013]
- alpha-synuclein-L-methionine (S)-S-oxide + thioredoxin -> alpha-synuclein-L-methionine + thioredoxin disulfide + H2O; Bos taurus [Liu 2008]
- alpha1-antitrypsin + thioredoxin disulfide + H2O -> ? (Met358 within alpha1-antitrypsin is oxidized to (S)-methionine sulfoxide); Mus musculus [Lim 2013]
- apolipoprotein A-I + dithiothreitol -> ? (the myristoylated enzyme reduces the methionine sulfoxides in apolipoprotein A-I four times faster than nonmyristoylated enzyme); Mus musculus [Lim 2012]
- calmodulin + thioredoxin disulfide + H2O <=> ? (Met77 within calmodulin is oxidized to (S)-methionine sulfoxide); Mus musculus [Lim 2013]
- calmodulin L-methionine-(S)-sulfoxide + thioredoxin -> calmodulin L-methionine + thioredoxin disulfide (MsrA is specific for the S-form, recombinant human calmodulin, recombinant rat enzyme, artificial system, determination of oxidized methionine residues being reduced by the enzyme, overview); Rattus norvegicus [Vougier 2004]
- calmodulin-L-methionine (S)-S-oxide + thioredoxin -> calmodulin-L-methionine + thioredoxin disulfide + H2O (MsrBA is able to completely reduce (i.e., repair) MetSO in the calcium regulatory protein calmodulin. The efficient repair is the coordinate activity of the two catalytic domains in the MsrBA fusion protein, which results in a 1 order of magnitude rate enhancement in comparison to those of the individual MsrA or MsrB enzyme alone); Shewanella oneidensis [Chen 2007]
- dabsyl-L-methionine (R)-sulfoxide + thioredoxin -> dabsyl-L-methionine + thioredoxin disulfide + H2O; Mus musculus [Kim 2008]
- dabsyl-L-methionine (S)-S-oxide + dithiothreitol -> dabsyl-L-methionine + dithiothreitol disulfide + H2O; Treponema denticola, Treponema denticola ATCC 35405 [Han 2016]
- dabsyl-L-methionine (S)-sulfoxide + dithiothreitol -> dabsyl-L-methionine + dithiothreitol disulfide; Clostridium sp., Clostridium sp. OhILAs [Kim 2009]
- dabsyl-L-methionine (S)-sulfoxide + dithiothreitol -> dabsyl-L-methionine + dithiothreitol disulfide + H2O; Solanum lycopersicum, Nicotiana tabacum, Helicobacter pylori, Helicobacter pylori ATCC 700392 [Dai 2012, Liu 2013, Kim 2021]
- dabsyl-L-methionine (S)-sulfoxide + dithiothreitol -> dabsyl-L-methionine + dithiothreitol disulfide + H2O (synthetic substrate, MsrA is absolutely specific for the S-form); Caenorhabditis elegans [Lee 2005]
- dabsyl-L-methionine (S)-sulfoxide + NADPH + H+ -> dabsyl-L-methionine + NADP+ + H2O (synthetic substrate, MsrA is absolutely specific for the S-form, 7fold lower activity with NADPH compared to DTT); Caenorhabditis elegans [Lee 2005]
- dabsyl-L-methionine (S)-sulfoxide + thioredoxin -> ?; Caenorhabditis elegans, Caenorhabditis elegans N2 [Minniti 2009]
- dabsyl-L-methionine (S)-sulfoxide + thioredoxin -> dabsyl-L-methionine + thioredoxin disulfide; Clostridium sp., Clostridium sp. OhILAs [Kim 2009]
- dabsyl-L-methionine (S)-sulfoxide + thioredoxin -> dabsyl-L-methionine + thioredoxin disulfide + H2O; Saccharomyces cerevisiae [Kwak 2012]
- dabsyl-L-methionine (S)-sulfoxide + thioredoxin -> dabsyl-L-methionine + thioredoxin disulfide + H2O (FMsr is specific for the S-isomer); Escherichia coli [Moskovitz 2000]
- dabsyl-L-methionine (S)-sulfoxide + thioredoxin -> dabsyl-L-methionine + thioredoxin disulfide + H2O (MsrA is specific for the S-isomer); Saccharomyces cerevisiae [Moskovitz 2000]
- dabsyl-L-methionine (S)-sulfoxide + thioredoxin -> dabsyl-L-methionine + thioredoxin disulfide + H2O (MsrA specifically reduces the S-form of methionine sulfoxide); Saccharomyces cerevisiae [Koc 2004]
- dabsyl-L-methionine (S)-sulfoxide + thioredoxin -> dabsyl-L-methionine + thioredoxin disulfide + H2O (synthetic substrate); Rattus norvegicus [Vougier 2003]
- dabsyl-L-methionine (S)-sulfoxide + thioredoxin -> dabsyl-L-methionine + thioredoxin disulfide + H2O (synthetic substrate, MsrA is absolutely specific for the S-form); Caenorhabditis elegans [Lee 2005]
- dabsyl-L-methionine-(S)-S-oxide + dithiothreitol -> dabsyl-L-methionine + dithiothreitol disulfide + H2O; Thermococcus kodakarensis [Fukushima 2007]
- dabsyl-L-methionine-(S)-S-oxide + dithiothreitol -> dabsyl-L-methionine + DTT disulfide + H2O; Mus musculus [Kim 2008]
- dabsyl-L-methionine-(S)-S-oxide + DTT -> dabsyl-L-methionine + DTT disulfide + H2O (stereospecific reduction); Mus musculus, Saccharomyces cerevisiae, Saccharomyces cerevisiae BY4743, Aggregatibacter actinomycetemcomitans [Kim 2005, Hanbauer 2006, Mintz 2002]
- dabsyl-L-methionine-(S)-S-oxide + thioredoxin -> dabsyl-L-methionine + thioredoxin disulfide + H2O; Saccharomyces cerevisiae [Moskovitz 1998]
- dabsyl-L-methionine-(S)-S-oxide + thioredoxin -> dabsyl-L-methionine + thioredoxin disulfide + H2O (stereospecific reduction); Mus musculus [Moskovitz 2001]
- dabsyl-L-methionine-(S)-S-sulfoxide + dithiothreitol -> dabsyl-L-methionine + dithiothreitol disulfide + H2O; Saccharomyces cerevisiae, Saccharomyces cerevisiae BY4741 [Kwak 2010]
- dabsylated L-methionine (S)-sulfoxide + thioredoxin <=> dabsylated L-methionine + thioredoxin disulfide + H2O; Clostridium sp., Clostridium sp. OhILAs [Kim 2009]
- dimethylsulfide + thioredoxin disulfide + H2O -> dimethylsulfoxide + thioredoxin; Drosophila melanogaster, Rattus norvegicus, Caenorhabditis elegans [Guan 2017]
- DL-methionine (S)-sulfoxide + thioredoxin -> DL-methionine + thioredoxin disulfide + H2O (enzyme MsrA is specific for the S-form, active on free and protein-bound methionine, the latter is bound more efficiently); Neisseria meningitidis [Boschi-Muller 2005]
- enzyme has regulatory function in the plant cell; products: (not stated); Arabidopsis thaliana [Gustavsson 2002]
- Fmoc-L-methionine (S)-sulfoxide + dithiothreitol -> Fmoc-L-methionine + dithiothreitol disulfide + H2O; Arabidopsis thaliana [Romero 2004, Romero 2006]
- Gly-L-Met-Gly + dithiothreitol -> ?; Homo sapiens [Lim 2011]
- His6-Ala-Ala-Gln-MetO-Ile + DTT -> His6-Ala-Ala-Gln-Met-Ile + DTT disulfide + H2O; Homo sapiens [Ogawa 2006]
- Hsp21 L-methionine S-oxide + dithiothreitol chloroplast-localized small heat shock protein, repair function for heat shock protein Hsp21 by restoring the structure, which is crucial for cellular resistance to oxidative stress, the enzyme can protect the chaperone-like activity of Hsp21; products: Hsp21 L-methionine + dithiothreitol S-oxide; Arabidopsis thaliana [Gustavsson 2002]
- Hsp21 L-methionine S-oxide + dithiothreitol Hsp21 contains 6 methionine residues at positions 49, 52, 55, 59, 62, and 67, about half of the residues are reduced by the enzyme probably due to its stereospecificity; products: Hsp21 L-methionine + dithiothreitol S-oxide; Arabidopsis thaliana [Gustavsson 2002]
- L-methionine (R)-sulfoxide + thioredoxin -> L-methionine + thioredoxin disulfide + H2O (the membrane-associated isozyme reduces both R- and S-stereoisomers of methionine sulfoxide in proteins); Escherichia coli [Spector 2003]
- L-methionine (R,S)-sulfoxide + glutathione -> L-methionine + GSSG + H2O; Gracilaria gracilis [Couturier 2012]
- L-methionine (R,S)-sulfoxide + thioredoxin -> L-methionine + thioredoxin disulfide; Neisseria meningitidis [Olry 2002]
- L-methionine (R,S)-sulfoxide + thioredoxin -> L-methionine + thioredoxin disulfide (enzyme MsrA/B shows both MsrA and MsrB activity, free and protein-bound methionine); Haemophilus influenzae, Neisseria gonorrhoeae, Neisseria meningitidis, Streptococcus pneumoniae, Helicobacter pylori, Streptococcus gordonii [Weissbach 2005]
- L-methionine (S)-sulfoxide + 2 dithiothreitol -> L-methionine + dithiothreitol disulfide + H2O; Escherichia coli, Mus musculus, Alkaliphilus oremlandii, Alkaliphilus oremlandii OhILAs [Weissbach 2002, Oien 2010, Zhao 2010, Kim 2015]
- L-methionine (S)-sulfoxide + 2 dithiothreitol -> L-methionine + dithiothreitol disulfide + H2O (the MsrA-domain of MsrABTk is strictly specific for the reduction of L-methionine (S)-sulfoxide); Thermococcus kodakarensis [Fukushima 2007]
- L-methionine (S)-sulfoxide + glutaredoxin 2 -> L-methionine + glutaredoxin 2 disulfide + H2O; Alkaliphilus oremlandii, Alkaliphilus oremlandii OhILAs [Kim 2015]
- L-methionine (S)-sulfoxide + thioredoxin -> L-methionine + thioredoxin disulfide + H2O; Escherichia coli, Helicobacter pylori, Homo sapiens [Weissbach 2002, Alamuri 2004, Kantorow 2004, Ogawa 2010]
- L-methionine (S)-sulfoxide + thioredoxin -> L-methionine + thioredoxin disulfide + H2O (MsrA activity of the tandem domains of PilB, the MsrA domain alone does not utilize the R-isomer); Neisseria meningitidis [Olry 2002]
- L-methionine (S)-sulfoxide + thioredoxin -> L-methionine + thioredoxin disulfide + H2O (MsrA activity of the tandem domains of PilB, the MsrA domain alone does very poorly utilize the R-isomer); Neisseria gonorrhoeae [Lowther 2002]
- L-methionine (S)-sulfoxide + thioredoxin -> L-methionine + thioredoxin disulfide + H2O (MsrA and soluble isozyme MsrA1 are specific for the S-form, the membrane-associated isozyme reduces both R- and S-stereoisomers of methionine sulfoxide in proteins); Escherichia coli [Spector 2003]
- L-methionine (S)-sulfoxide + thioredoxin -> L-methionine + thioredoxin disulfide + H2O (MsrA is specific for the S-form of L-methionine sulfoxide); Aspergillus nidulans [Soriani 2009]
- L-methionine (S)-sulfoxide + thioredoxin -> L-methionine + thioredoxin disulfide + H2O (MsrA is specific for the S-form of the substrate); Escherichia coli [Grimaud 2001]
- L-methionine (S)-sulfoxide + thioredoxin -> L-methionine + thioredoxin disulfide + H2O (absolute specificity for the S-form); Mycobacterium tuberculosis [Taylor 2003]
- L-methionine (S)-sulfoxide + thioredoxin -> L-methionine + thioredoxin disulfide + H2O (enzyme MsrA shows absolute specificity for the S-form of free methionine sulfoxide, no activity with the R-form, enzyme MsrA is oxidized at Cys51/Cys198 forming a disulfide); Neisseria meningitidis [Antoine 2003]
- L-methionine (S)-sulfoxide + thioredoxin -> L-methionine + thioredoxin disulfide + H2O (enzyme MsrA, absolute specificity for the S-form); Mycobacterium tuberculosis [Taylor 2003]
- L-methionine (S)-sulfoxide + thioredoxin -> L-methionine + thioredoxin disulfide + H2O (membrane-bound enzyme form Mem-R,S-Msr, enzyme form MsrA is specific for the S-form, there exist MsrA enzyme form variants with specificities for either free or protein-bound methionine); Escherichia coli [Weissbach 2005]
- L-methionine (S)-sulfoxide + thioredoxin -> L-methionine + thioredoxin disulfide + H2O (the 2 MsrA enzymes are absolutely specific for the S-form of the substrate); Staphylococcus aureus [Moskovitz 2002]
- L-methionine (S)-sulfoxide + thioredoxin <=> L-methionine + thioredoxin disulfide + H2O; Homo sapiens, Mus musculus [Brennan 2009]
- L-methionine (S)-sulfoxide + tryparedoxin I -> L-methionine + tryparedoxin I disulfide + H2O (L-methionine (S)-sulfoxide is the specific substrate); Trypanosoma cruzi, Trypanosoma cruzi CL Brener [Arias 2010]
- L-methionine sulfoxide enkephalin + thioredoxin -> L-methionine enkephalin (membrane-bound enzyme form Mem-R,S-Msr); Escherichia coli [Weissbach 2005]
- L-methionine-(S)-S-oxide + DTT -> L-methionine + DTT disulfide + H2O (stereospecific reduction, 9-fluorenylmethyl chloroformate-labeled substrate); Arabidopsis thaliana [Romero 2006]
- L-methionine-(S)-S-oxide + thioredoxin -> L-methionine + thioredoxin disulfide + H2O; Escherichia coli, Saccharomyces cerevisiae, Trypanosoma cruzi, Trypanosoma cruzi Dm28c [Weissbach 2005, Moskovitz 1998, Arias 2020]
- L-methionine-(S)-S-oxide + thioredoxin -> L-methionine + thioredoxin disulfide + H2O (stereospecific reduction); Neisseria meningitidis, Homo sapiens, Mus musculus, Staphylococcus aureus, Escherichia coli, Sus scrofa, Saccharomyces cerevisiae, Arabidopsis thaliana [Antoine 2003, Kim 2006, Moskovitz 2005b]
- L-methionine-(S)-S-oxide + thioredoxin -> L-methionine + thioredoxin disulfide + H2O (stereospecific reduction, free methionine-(S)-S-oxide); Mus musculus [Moskovitz 2001]
- L-methionine-(S)-S-oxide + thioredoxin -> L-methionine + thioredoxin disulfide + H2O (thioredoxin from Leptospira interrogans); Leptospira interrogans, Leptospira interrogans Fiocruz L1-130 [Sasoni 2021]
- L-methionine-(S)-S-oxide + tryparedoxin I -> L-methionine + tryparedoxin I disulfide + H2O; Trypanosoma cruzi, Trypanosoma cruzi Dm28c [Arias 2020]
- L-Pro-L-Met-L-Ala-L-Ile-L-Lys-L-Lys + dithiothreitol -> ?; Homo sapiens [Lim 2011]
- methionine sulfoxide in alkyl hydroperoxide reductase C + thioredoxin -> methionine in alkyl hydroperoxide reductase C + thioredoxin disulfide + H2O; Helicobacter pylori [Benoit 2013]
- N-acetyl-L-methionine (R)-sulfoxide + thioredoxin -> N-acetyl-L-methionine + thioredoxin disulfide + H2O (the membrane-associated isozyme reduces both R- and S-stereoisomer of methionine sulfoxide in proteins); Escherichia coli [Spector 2003]
- N-acetyl-L-methionine (R,S)-sulfoxide + thioredoxin -> N-acetyl-L-methionine + thioredoxin disulfide (enzyme MsrA/B shows both MsrA and MsrB activity, free and protein-bound methionine); Neisseria gonorrhoeae [Weissbach 2005]
- N-acetyl-L-methionine (R,S)-sulfoxide + thioredoxin -> N-acetyl-L-methionine + thioredoxin disulfide (membrane-bound enzyme form Mem-R,S-Msr); Escherichia coli [Weissbach 2005]
- N-acetyl-L-methionine (S)-sulfoxide + thioredoxin -> N-acetyl-L-methionine + thioredoxin disulfide + H2O; Rattus norvegicus [Le 2009]
- N-acetyl-L-methionine (S)-sulfoxide + thioredoxin -> N-acetyl-L-methionine + thioredoxin disulfide + H2O (MsrA and soluble isozyme MsrA1 are specific for the S-form, the membrane-associated isozyme reduces both R- and S-stereoisomers); Escherichia coli [Spector 2003]
- N-acetyl-L-methionine (S)-sulfoxide + thioredoxin -> N-acetyl-L-methionine + thioredoxin disulfide + H2O (MsrA is specific for the S-form); Saccharomyces cerevisiae [Petropoulos 2005]
- N-acetyl-L-methionine (S)-sulfoxide methyl ester + thioredoxin -> N-acetyl-L-methionine methyl ester + thioredoxin disulfide + H2O (enzyme MsrA); Neisseria meningitidis [Boschi-Muller 2005]
- N-acetyl-L-methionine-(S)-S-oxide + DTT -> N-acetyl-L-methionine + DTT disulfide + H2O (stereospecific reduction); Bos taurus, Escherichia coli, Mycobacterium tuberculosis, Homo sapiens [Lowther 2000, St.John 2001, Kuschel 1999]
- N-acetyl-L-methionine-(S)-S-oxide + thioredoxin -> N-acetyl-L-methionine + thioredoxin disulfide + H2O (stereospecific reduction); Bos taurus, Escherichia coli, Mycobacterium tuberculosis, Macaca mulatta, Homo sapiens [Lowther 2000, St.John 2001, Lee 2006, Kuschel 1999]
- N-acetyl-L-methionine-(S)-S-oxide + thioredoxin -> N-acetyl-L-methionine + thioredoxin disulfide + H2O (thioredoxin from Leptospira interrogans); Leptospira interrogans, Leptospira interrogans Fiocruz L1-130 [Sasoni 2021]
- N-acetyl-L-methionine-(S)-S-oxide + tryparedoxin I -> N-acetyl-L-methionine + tryparedoxin I disulfide + H2O; Trypanosoma cruzi, Trypanosoma cruzi Dm28c [Arias 2020]
- oxidized calmodulin + thioredoxin -> partially reduced calmodulin + thioredoxin disulfide (enzyme reduces L-methionine (S)-sulfoxide of the protein substrate); Escherichia coli [Grimaud 2001]
- peptide-L-methionine (S)-S-oxide + mycothiol -> peptide-L-methionine + mycothione + H2O; Corynebacterium glutamicum, Corynebacterium glutamicum DSM 20300 [Si 2015]
- peptide-L-methionine (S)-S-oxide + thioredoxin -> peptide-L-methionine + thioredoxin disulfide + H2O; Corynebacterium glutamicum, Corynebacterium glutamicum DSM 20300 [Si 2015]
- peptide-L-methionine-(S)-S-oxide + DTT -> peptide-L-methionine + DTT disulfide + H2O; Escherichia coli [Tete-Favier 2000]
- peptide-L-methionine-(S)-S-oxide + DTT -> peptide-L-methionine + DTT disulfide + H2O (protein-bound substrate, stereospecific reduction, substrate is oxidized ribosomal L12 protein); Escherichia coli, Escherichia coli Z19 [Brot 1981]
- peptide-L-methionine-(S)-S-oxide + DTT -> peptide-L-methionine + DTT disulfide + H2O (stereospecific reduction); Homo sapiens [Hansel 2002]
- peptide-L-methionine-(S)-S-oxide + thioredoxin -> peptide-L-methionine + thioredoxin disulfide + H2O; Escherichia coli, Rattus norvegicus [Weissbach 2005, Tete-Favier 2000, Haenold 2007]
- peptide-L-methionine-(S)-S-oxide + thioredoxin -> peptide-L-methionine + thioredoxin disulfide + H2O (protein-bound substrate, stereospecific reduction, substrates are oxidized ribosomal L12 protein or oxidized Met-enkephalin); Escherichia coli, Escherichia coli Z19 [Brot 1981]
- peptide-L-methionine-(S)-S-oxide + thioredoxin -> peptide-L-methionine + thioredoxin disulfide + H2O (stereospecific reduction); Escherichia coli, Neisseria gonorrhoeae, Streptococcus pneumoniae, Neisseria gonorrhoeae MS11A, Streptococcus pneumoniae R6x, Homo sapiens, Mus musculus, Drosophila melanogaster, Arabidopsis thaliana, Saccharomyces cerevisiae, Saccharomyces cerevisiae BY4743, Dickeya chrysanthemi, Xanthomonas campestris [Wizemann 1996, Hansel 2002, Schallreuter 2006, Kim 2005, Kim 2006, Moskovitz 2005b, Hanbauer 2006, Beraud 2002, Vattanaviboon 2005, Ogawa 2006]
- peptide-L-methionine-(S)-S-oxide + thioredoxin -> peptide-L-methionine + thioredoxin disulfide + H2O (stereospecific reduction of protein-bound methionine (S)-sulfoxide residues); Mycoplasma genitalium, Dickeya chrysanthemi [Dhandayuthapani 2001, El Hassouni 1999]
- protein-L-methionine (S)-sulfoxide + thioredoxin -> protein-L-methionine + thioredoxin disulfide + H2O; Brucella anthropi, Arabidopsis thaliana [Tamburro 2004, Romero 2004]
- protein-L-methionine (S)-sulfoxide + thioredoxin -> protein-L-methionine + thioredoxin disulfide + H2O (MsrA is specific for the S-form); Rattus norvegicus [Vougier 2003]
- racemic (ethanesulfinyl)benzene + dithiothreitol -> (ethylsulfanyl)benzene + [(R)-ethanesulfinyl]benzene + dithiothreitol disulfide + H2O (specifically reduces the (S)-enantiomer of methionine sulfoxide to methionine); Pseudomonas alcaliphila [Yang 2019]

Enzyme: EC 1.8.4.11: peptide-methionine (S)-S-oxide reductase.

References:
[Grimaud 2001] Grimaud, R.; Ezraty, B.; Mitchell, J.K.; Lafitte, D.; Briand, C.; Derrick, P.J.; Barras, F. Repair of oxidized proteins: identification of a new methionine sulfoxide reductase (2001), J. Biol. Chem., 276, 48915-48920.
[Moskovitz 2001] Moskovitz, J.; Bar-Noy, S.; Williams, W.M.; Requena, J.; Berlett, B.S.; Stadtman, E.R. Methionine sulfoxide reductase (MsrA) is a regulator of antioxidant defense and lifespan in mammals (2001), Proc. Natl. Acad. Sci. USA, 98, 12920-12925.
[Brot 1981] Brot, N.; Weissbach, L.; Werth, J.; Weissbach, H. Enzymatic reduction of protein-bound methionine sulfoxide (1981), Proc. Natl. Acad. Sci. USA, 78, 2155-2158.
[Wizemann 1996] Wizemann, T.M.; Moskovitz, J.; Pearce, B.J.; Cundell, D.; Arvidson, C.G.; So, M.; Weissbach, H.; Brot, N.; Masure, H.R. Peptide methionine-sulfoxide reductase contributes to the maintenance of adhesions in three major pathogens (1996), Proc. Natl. Acad. Sci. USA, 93, 7985-7990.
[Moskovitz 2000] Moskovitz, J.; Poston, J.M.; Berlett, B.S.; Nosworthy, N.J.; Szczepanowski, R.; Stadtman, E.R. Identification and characterization of a putative active site for peptide methionine sulfoxide reductase (MsrA) and its substrate stereospecificity (2000), J. Biol. Chem., 275, 14167-14172.
[Lowther 2000] Lowther, W.T.; Brot, N.; Weissbach, H.; Honek, J.F.; Matthews, B.W. Thiol-disulfide exchange is involved in the catalytic mechanism of peptide methionine sulfoxide reductase (2000), Proc. Natl. Acad. Sci. USA, 97, 6463-6468.
[St.John 2001] St.John, G.; Brot, N.; Ruan, J.; Erdjument-Bromage, H.; Tempst, P.; Weissbach, H.; Nathan, C. Peptide methionine sulfoxide reductase from Escherichia coli and Mycobacterium tuberculosis protects bacteria against oxidative damage from reactive nitrogen intermediates (2001), Proc. Natl. Acad. Sci. USA, 98, 9901-9906.
[Dhandayuthapani 2001] Dhandayuthapani, S.; Blaylock, M.W.; Bebear, C.M.; Rasmussen, W.G.; Baseman, J.B. Peptide methionine sulfoxide reductase (MsrA) is a virulence determinant in Mycoplasma genitalium (2001), J. Bacteriol., 183, 5645-5650.
[Olry 2002] Olry, A.; Boschi-Muller, S.; Marraud, M.; Sanglier-Cianferani, S.; Van Dorsselear, A.; Branlant, G. Characterization of the methionine sulfoxide reductase activities of PILB, a probable virulence factor from Neisseria meningitidis (2002), J. Biol. Chem., 277, 12016-12022.
[Hansel 2002] Hansel, A.; Kuschel, L.; Hehl, S.; Lemke, C.; Agricola, H.J.; Hoshi, T.; Heinemann, S.H. Mitochondrial targeting of the human peptide methionine sulfoxide reductase (MSRA), an enzyme involved in the repair of oxidized proteins (2002), FASEB J., 16, 911-913.
[Weissbach 2002] Weissbach, H.; Etienne, F.; Hoshi, T.; Heinemann, S.H.; Lowther, W.T.; Matthews, B.; St John, G.; Nathan, C.; Brot, N. Peptide methionine sulfoxide reductase: structure, mechanism of action, and biological function (2002), Arch. Biochem. Biophys., 397, 172-178.
[Lee 2005] Lee, B.C.; Lee, Y.K.; Lee, H.J.; Stadtman, E.R.; Lee, K.H.; Chung, N. Cloning and characterization of antioxidant enzyme methionine sulfoxide-S-reductase from Caenorhabditis elegans (2005), Arch. Biochem. Biophys., 434, 275-281.
[Moskovitz 2002] Moskovitz, J.; Singh, V.K.; Requena, J.; Wilkinson, B.J.; Jayaswal, R.K.; Stadtman, E.R. Purification and characterization of methionine sulfoxide reductases from mouse and Staphylococcus aureus and their substrate stereospecificity (2002), Biochem. Biophys. Res. Commun., 290, 62-65.
[Spector 2003] Spector, D.; Etienne, F.; Brot, N.; Weissbach, H. New membrane-associated and soluble peptide methionine sulfoxide reductases in Escherichia coli (2003), Biochem. Biophys. Res. Commun., 302, 284-289.
[Vougier 2003] Vougier, S.; Mary, J.; Friguet, B. Subcellular localization of methionine sulphoxide reductase A (MsrA): evidence for mitochondrial and cytosolic isoforms in rat liver cells (2003), Biochem. J., 373, 531-537.
[Weissbach 2005] Weissbach, H.; Resnick, L.; Brot, N. Methionine sulfoxide reductases: history and cellular role in protecting against oxidative damage (2005), Biochim. Biophys. Acta, 1703, 203-212.
[Boschi-Muller 2005] Boschi-Muller, S.; Olry, A.; Antoine, M.; Branlant, G. The enzymology and biochemistry of methionine sulfoxide reductases (2005), Biochim. Biophys. Acta, 1703, 231-238.
[Petropoulos 2005] Petropoulos, I.; Friguet, B. Protein maintenance in aging and replicative senescence: a role for the peptide methionine sulfoxide reductases (2005), Biochim. Biophys. Acta, 1703, 261-266.
[Tamburro 2004] Tamburro, A.; Robuffo, I.; Heipieper, H.J.; Allocati, N.; Rotilio, D.; Di Ilio, C.; Favaloro, B. Expression of glutathione S-transferase and peptide methionine sulphoxide reductase in Ochrobactrum anthropi is correlated to the production of reactive oxygen species caused by aromatic substrates (2004), FEMS Microbiol. Lett., 241, 151-156.
[Taylor 2003] Taylor, A.B.; Benglis, D.M., Jr.; Dhandayuthapani, S.; Hart, P.J. Structure of Mycobacterium tuberculosis methionine sulfoxide reductase A in complex with protein-bound methionine (2003), J. Bacteriol., 185, 4119-4126.
[Antoine 2003] Antoine, M.; Boschi-Muller, S.; Branlant, G. Kinetic characterization of the chemical steps involved in the catalytic mechanism of methionine sulfoxide reductase A from Neisseria meningitidis (2003), J. Biol. Chem., 278, 45352-45357.
[Vougier 2004] Vougier, S.; Mary, J.; Dautin, N.; Vinh, J.; Friguet, B.; Ladant, D. Essential role of methionine residues in calmodulin binding to Bordetelle pertussis adenylate cyclase, as probed by selective oxidation and repair by the peptide methionine sulfoxide reductases (2004), J. Biol. Chem., 279, 30210-30218.
[Alamuri 2004] Alamuri, P.; Maier, R.J. Methionine sulphoxide reductase is an important antioxidant enzyme in the gastric pathogen Helicobacter pylori (2004), Mol. Microbiol., 53, 1397-1406.
[Lowther 2002] Lowther, W.T.; Weissbach, H.; Etienne, F.; Brot, N.; Matthews, B.W. The mirrored methionine sulfoxide reductases of Neisseria gonorrhoeae pilB (2002), Nat. Struct. Biol., 9, 348-352.
[Gustavsson 2002] Gustavsson, N.; Kokke, B.P.; Harndahl, U.; Silow, M.; Bechtold, U.; Poghosyan, Z.; Murphy, D.; Boelens, W.C.; Sundby, C. A peptide methionine sulfoxide reductase highly expressed in photosynthetic tissue in Arabidopsis thaliana can protect the chaperone-like activity of a chloroplast-localized small heat shock protein (2002), Plant J., 29, 545-553.
[Romero 2004] Romero, H.M.; Berlett, B.S.; Jensen, P.J.; Pell, E.J.; Tien, M. Investigations into the role of the plastidial peptide methionine sulfoxide reductase in response to oxidative stress in Arabidopsis (2004), Plant Physiol., 136, 3784-3794.
[Koc 2004] Koc, A.; Gasch, A.P.; Rutherford, J.C.; Kim, H.Y.; Gladyshev, V.N. Methionine sulfoxide reductase regulation of yeast lifespan reveals reactive oxygen species-dependent and -independent components of aging (2004), Proc. Natl. Acad. Sci. USA, 101, 7999-8004.
[Kantorow 2004] Kantorow, M.; Hawse, J.R.; Cowell, T.L.; Benhamed, S.; Pizarro, G.O.; Reddy, V.N.; Hejtmancik, J.F. Methionine sulfoxide reductase A is important for lens cell viability and resistance to oxidative stress (2004), Proc. Natl. Acad. Sci. USA, 101, 9654-9659.
[Tete-Favier 2000] Tete-Favier, F.; Cobessi, D.; Leonard, G.A.; Azza, S.; Talfournier, F.; Boschi-Muller, S.; Branlant, G.; Aubry, A. Crystallization and preliminary X-ray diffraction studies of the peptide methionine sulfoxide reductase from Escherichia coli (2000), Acta Crystallogr. Sect. D, 56, 1194-1197.
[Schallreuter 2006] Schallreuter, K.U.; Rubsam, K.; Chavan, B.; Zothner, C.; Gillbro, J.M.; Spencer, J.D.; Wood, J.M. Functioning methionine sulfoxide reductases A and B are present in human epidermal melanocytes in the cytosol and in the nucleus (2006), Biochem. Biophys. Res. Commun., 342, 145-152.
[Kim 2005] Kim, H.Y.; Gladyshev, V.N. Role of structural and functional elements of mouse methionine-S-sulfoxide reductase in its subcellular distribution (2005), Biochemistry, 44, 8059-8067.
[Kim 2006] Kim, H.Y.; Gladyshev, V.N. Alternative first exon splicing regulates subcellular distribution of methionine sulfoxide reductases (2006), BMC Mol. Biol., 7, 11.
[Moskovitz 2005b] Moskovitz, J. Roles of methionine suldfoxide reductases in antioxidant defense, protein regulation and survival (2005), Curr. Pharm. Des., 11, 1451-1457.
[Lee 2006] Lee, J.W.; Gordiyenko, N.V.; Marchetti, M.; Tserentsoodol, N.; Sagher, D.; Alam, S.; Weissbach, H.; Kantorow, M.; Rodriguez, I.R. Gene structure, localization and role in oxidative stress of methionine sulfoxide reductase A (MSRA) in the monkey retina (2006), Exp. Eye Res., 82, 816-827.
[Kuschel 1999] Kuschel, L.; Hansel, A.; Schonherr, R.; Weissbach, H.; Brot, N.; Hoshi, T.; Heinemann, S.H. Molecular cloning and functional expression of a human peptide methionine sulfoxide reductase (hMsrA) (1999), FEBS Lett., 456, 17-21.
[Hanbauer 2006] Hanbauer, I.; Moskovitz, J. The yeast cytosolic thioredoxins are involved in the regulation of methionine sulfoxide reductase A (2006), Free Radic. Biol. Med., 40, 1391-1396.
[Beraud 2002] Beraud, S.; Bersch, B.; Brutscher, B.; Gans, P.; Barras, F.; Blackledge, M. Direct structure determination using residual dipolar couplings: reaction-site conformation of methionine sulfoxide reductase in solution (2002), J. Am. Chem. Soc., 124, 13709-13715.
[Vattanaviboon 2005] Vattanaviboon, P.; Seeanukun, C.; Whangsuk, W.; Utamapongchai, S.; Mongkolsuk, S. Important role for methionine sulfoxide reductase in the oxidative stress response of Xanthomonas campestris pv. phaseoli (2005), J. Bacteriol., 187, 5831-5836.
[Ogawa 2006] Ogawa, F.; Sander, C.S.; Hansel, A.; Oehrl, W.; Kasperczyk, H.; Elsner, P.; Shimizu, K.; Heinemann, S.H.; Thiele, J.J. The repair enzyme peptide methionine-S-sulfoxide reductase is expressed in human epidermis and upregulated by UVA radiation (2006), J. Invest. Dermatol., 126, 1128-1134.
[Mintz 2002] Mintz, K.P.; Moskovitz, J.; Wu, H.; Fives-Taylor, P.M. Peptide methionine sulfoxide reductase (MsrA) is not a major virulence determinant for the oral pathogen Actinobacillus actinomycetemcomitans (2002), Microbiology, 148, 3695-3703.
[Romero 2006] Romero, H.M.; Pell, E.J.; Tien, M. Expression profile analysis and biochemical properties of the peptide methionine sulfoxide reductase A (PMSRA) gene family in Arabidopsis (2006), Plant Sci., 170, 705-714.
[Moskovitz 1998] Moskovitz, J.; Flescher, E.; Berlett, B.S.; Azare, J.; Poston, J.M.; Stadtman, E.R. Overexpression of peptide-methionine sulfoxide reductase in Saccharomyces cerevisiae and human T cells provides them with high resistance to oxidative stress (1998), Proc. Natl. Acad. Sci. USA, 95, 14071-14075.
[El Hassouni 1999] El Hassouni, M.; Chambost, J.P.; Expert, D.; Van Gijsegem, F.; Barras, F. The minimal gene set member msrA, encoding peptide methionine sulfoxide reductase, is a virulence determinant of the plant pathogen Erwinia chrysanthemi (1999), Proc. Natl. Acad. Sci. USA, 96, 887-892.
[Kim 2008] Kim, H.Y.; Kim, J.R. Thioredoxin as a reducing agent for mammalian methionine sulfoxide reductases B lacking resolving cysteine (2008), Biochem. Biophys. Res. Commun., 371, 490-494.
[Chen 2007] Chen, B.; Markillie, L.M.; Xiong, Y.; Mayer, M.U.; Squier, T.C. Increased catalytic efficiency following gene fusion of bifunctional methionine sulfoxide reductase enzymes from Shewanella oneidensis (2007), Biochemistry, 46, 14153-14161.
[Liu 2008] Liu, F.; Hindupur, J.; Nguyen, J.L.; Ruf, K.J.; Zhu, J.; Schieler, J.L.; Bonham, C.C.; Wood, K.V.; Davisson, V.J.; Rochet, J.C. Methionine sulfoxide reductase A protects dopaminergic cells from Parkinsons disease-related insults (2008), Free Radic. Biol. Med., 45, 242-255.
[Haenold 2007] Haenold, R.; Wassef, R.; Hansel, A.; Heinemann, S.H.; Hoshi, T. Identification of a new functional splice variant of the enzyme methionine sulphoxide reductase A (MSRA) expressed in rat vascular smooth muscle cells (2007), Free Radic. Res., 41, 1233-1245.
[Fukushima 2007] Fukushima, E.; Shinka, Y.; Fukui, T.; Atomi, H.; Imanaka, T. Methionine sulfoxide reductase from the hyperthermophilic archaeon Thermococcus kodakaraensis, an enzyme designed to function at suboptimal growth temperatures (2007), J. Bacteriol., 189, 7134-7144.
[Gand 2007] Gand, A.; Antoine, M.; Boschi-Muller, S.; Branlant, G. Characterization of the amino acids involved in substrate specificity of methionine sulfoxide reductase A (2007), J. Biol. Chem., 282, 20484-20491.
[Minniti 2009] Minniti, A.N.; Cataldo, R.; Trigo, C.; Vasquez, L.; Mujica, P.; Leighton, F.; Inestrosa, N.C.; Aldunate, R. Methionine sulfoxide reductase A expression is regulated by the DAF-16/FOXO pathway in Caenorhabditis elegans (2009), Aging Cell, 8, 690-705.
[Ogawa 2010] Ogawa, F.; Shimizu, K.; Hara, T.; Muroi, E.; Komura, K.; Takenaka, M.; Hasegawa, M.; Fujimoto, M.; Takehara, K.; Sato, S. Autoantibody against one of the antioxidant repair enzymes, methionine sulfoxide reductase A, in systemic sclerosis: association with pulmonary fibrosis and vascular damage (2010), Arch. Dermatol. Res., 302, 27-35.
[Brennan 2009] Brennan, L.A.; Lee, W.; Giblin, F.J.; David, L.L.; Kantorow, M. Methionine sulfoxide reductase A (MsrA) restores alpha-crystallin chaperone activity lost upon methionine oxidation (2009), Biochim. Biophys. Acta, 1790, 1665-1672.
[Soriani 2009] Soriani, F.M.; Kress, M.R.; Fagundes de Gouvea, P.; Malavazi, I.; Savoldi, M.; Gallmetzer, A.; Strauss, J.; Goldman, M.H.; Goldman, G.H. Functional characterization of the Aspergillus nidulans methionine sulfoxide reductases (msrA and msrB) (2009), Fungal Genet. Biol., 46, 410-417.
[Le 2009] Le, H.T.; Chaffotte, A.F.; Demey-Thomas, E.; Vinh, J.; Friguet, B.; Mary, J. Impact of hydrogen peroxide on the activity, structure, and conformational stability of the oxidized protein repair enzyme methionine sulfoxide reductase A (2009), J. Mol. Biol., 393, 58-66.
[Oien 2010] Oien, D.B.; Osterhaus, G.L.; Lundquist, B.L.; Fowler, S.C.; Moskovitz, J. Caloric restriction alleviates abnormal locomotor activity and dopamine levels in the brain of the methionine sulfoxide reductase A knockout mouse (2010), Neurosci. Lett., 468, 38-41.
[Kim 2009] Kim, H.Y.; Zhang, Y.; Lee, B.C.; Kim, J.R.; Gladyshev, V.N. The selenoproteome of Clostridium sp. OhILAs: characterization of anaerobic bacterial selenoprotein methionine sulfoxide reductase A (2009), Proteins, 74, 1008-1017.
[Kwak 2010] Kwak, G.H.; Choi, S.H.; Kim, H.Y. Dimethyl sulfoxide elevates hydrogen peroxide-mediated cell death in Saccharomyces cerevisiae by inhibiting the antioxidant function of methionine sulfoxide reductase A (2010), BMB Rep., 43, 622-628.
[Zhao 2010] Zhao, H.; Kim, G.; Liu, C.; Levine, R.L. Transgenic mice overexpressing methionine sulfoxide reductase A: characterization of embryonic fibroblasts (2010), Free Radic. Biol. Med., 49, 641-648.
[Arias 2010] Arias, D.G.; Cabeza, M.S.; Erben, E.D.; Carranza, P.G.; Lujan, H.D.; Tellez Inon, M.T.; Iglesias, A.A.; Guerrero, S.A. Functional characterization of methionine sulfoxide reductase A from Trypanosoma spp. (2010), Free Radic. Biol. Med., 50, 37-46.
[Kwak 2012] Kwak, G.H.; Hwang, K.Y.; Kim, H.Y. Analyses of methionine sulfoxide reductase activities towards free and peptidyl methionine sulfoxides (2012), Arch. Biochem. Biophys., 527, 1-5.
[Couturier 2012] Couturier, J.; Vignols, F.; Jacquot, J.P.; Rouhier, N. Glutathione- and glutaredoxin-dependent reduction of methionine sulfoxide reductase A (2012), FEBS Lett., 586, 3894-3899.
[Lim 2013] Lim, J.C.; Kim, G.; Levine, R.L. Stereospecific oxidation of calmodulin by methionine sulfoxide reductase A (2013), Free Radic. Biol. Med., 61C, 257-264.
[Lim 2012] Lim, J.C.; Gruschus, J.M.; Ghesquiere, B.; Kim, G.; Piszczek, G.; Tjandra, N.; Levine, R.L. Characterization and solution structure of mouse myristoylated methionine sulfoxide reductase A (2012), J. Biol. Chem., 287, 25589-25595.
[Lim 2011] Lim, J.C.; You, Z.; Kim, G.; Levine, R.L. Methionine sulfoxide reductase A is a stereospecific methionine oxidase (2011), Proc. Natl. Acad. Sci. USA, 108, 10472-10477.
[Dai 2012] Dai, C.; Han, W.; Wang, M.H. Two highly homologous methionine sulfoxide reductase A from tomato (Solanum lycopersicum), exhibit distinct catalytic properties (2012), Protein J., 31, 285-292.
[Liu 2013] Liu, L.; Wang, M.H. Expression and biological properties of a novel methionine sulfoxide reductase A in tobacco (Nicotiana tabacum) (2013), Protein J., 32, 266-274.
[Guan 2017] Guan, X.L.; Wu, P.F.; Wang, S.; Zhang, J.J.; Shen, Z.C.; Luo, H.; Chen, H.; Long, L.H.; Chen, J.G.; Wang, F. Dimethyl sulfide protects against oxidative stress and extends lifespan via a methionine sulfoxide reductase A-dependent catalytic mechanism (2017), Aging Cell, 16, 226-236 .
[Si 2015] Si, M.; Zhang, L.; Chaudhry, M.T.; Ding, W.; Xu, Y.; Chen, C.; Akbar, A.; Shen, X.; Liu, S.J. Corynebacterium glutamicum methionine sulfoxide reductase A uses both mycoredoxin and thioredoxin for regeneration and oxidative stress resistance (2015), Appl. Environ. Microbiol., 81, 2781-2796 .
[Kriznik 2014] Kriznik, A.; Boschi-Muller, S.; Branlant, G. Kinetic evidence that methionine sulfoxide reductase A can reveal its oxidase activity in the presence of thioredoxin (2014), Arch. Biochem. Biophys., 548, 54-59 .
[Kim 2015] Kim, M.J.; Jeong, J.; Jeong, J.; Hwang, K.Y.; Lee, K.J.; Kim, H.Y. Mechanism of 1-Cys type methionine sulfoxide reductase A regeneration by glutaredoxin (2015), Biochem. Biophys. Res. Commun., 457, 567-571 .
[Han 2016] Han, A.R.; Kim, M.J.; Kwak, G.H.; Son, J.; Hwang, K.Y.; Kim, H.Y. Essential role of the linker region in the higher catalytic efficiency of a bifunctional MsrA-MsrB fusion protein (2016), Biochemistry, 55, 5117-5127 .
[Benoit 2013] Benoit, S.L.; Bayyareddy, K.; Mahawar, M.; Sharp, J.S.; Maier, R.J. Alkyl hydroperoxide reductase repair by Helicobacter pylori methionine sulfoxide reductase (2013), J. Bacteriol., 195, 5396-5401 .
[Kim 2021] Kim, S.; Lee, K.; Park, S.H.; Kwak, G.H.; Kim, M.S.; Kim, H.Y.; Hwang, K.Y. Structural insights into a bifunctional peptide methionine sulfoxide reductase MsrA/B fusion protein from Helicobacter pylori (2021), Antioxidants (Basel), 10, 389 .
[Sasoni 2021] Sasoni, N.; Hartman, M.; Guerrero, S.; Iglesias, A.; Arias, D. Functional characterization of methionine sulfoxide reductases from Leptospira interrogans (2021), Biochim. Biophys. Acta Proteins Proteom., 1869, 140575 .
[Arias 2020] Arias, D.G.; Cabeza, M.S.; Echarren, M.L.; Faral-Tello, P.; Iglesias, A.A.; Robello, C.; Guerrero, S.A. On the functionality of a methionine sulfoxide reductase B from Trypanosoma cruzi (2020), Free Radic. Biol. Med., 158, 96-114 .
[Yang 2019] Yang, J.; Wen, Y.; Peng, L.; Chen, Y.; Cheng, X.; Chen, Y. Identification of MsrA homologues for the preparation of (R)-sulfoxides at high substrate concentrations (2019), Org. Biomol. Chem., 17, 3381-3388 .